Organism: Corynebacterium amycolatum SK46
Source: RegPrecise 3
Regulator type: Transcription factor
Regulation mode: repressor
Size: 3 genes in 1 operons
Method: comparative genomics reconstruction; positions are relative to the first gene's start codon

Regulated operons:
- nrdH-nrdI-nrdE. Sites: GTACAACATCTTGTGC at -283 (score 4.5); GTACTACATCTAGTAT at -230 (score 4.5); GCACCAAGTGTAGTGT at -198 (score 3.9). Genes: nrdH (CORAM0001_1208): Glutaredoxin-like protein NrdH, required for reduction of Ribonucleotide reductase class Ib; nrdI (CORAM0001_1207): Ribonucleotide reduction protein NrdI; nrdE (CORAM0001_1206): Ribonucleotide reductase of class Ib (aerobic), alpha subunit (EC 1.17.4.1).

Regulon: NrdR regulon
Biological process: Deoxyribonucleotide biosynthesis
Effector: Deoxyribonucleotides
Regulator family: NrdR
Regulator locus tag: CORAM0001_0860
Regulog: NrdR - Corynebacteriaceae
